SHIP2 regulates the insulin signalling pathway
SHIPping out diabetes—Metformin, an old friend among new SHIP2 inhibitors. Sanna Lehtonen. Acta Physiol (Oxf). 2020 Jan;228(1):e13349. PMC6916339, F2

SHIP2 regulates the insulin signalling pathway. A, Simplified cartoon of the insulin signalling pathway indicating various points of regulation of its activity. Binding of insulin to its receptor leads to activation of phosphatidylinositol 3‐kinase (PI3K), phosphorylation of phosphatidylinositol 4,5‐bisphosphate (PI(4,5)P2) to phosphatidylinositol 3,4,5‐trisphosphate (PI(3,4,5)P3) and subsequent activation (phosphorylation, P) of Akt. This leads to translocation of insulin responsive glucose transporter 4 (GLUT4) to the plasma membrane and uptake of glucose into cells. The activity of the pathway can be modulated at the level of (1) the insulin receptor and insulin receptor substrate (IRS) proteins, (2) phosphorylation/dephosphorylation of phosphatidylinositols and (3) exocytosis or (4) endocytosis of GLUT4. Examples of proteins regulating the different steps in podocytes are indicated. B, SHIP2 suppresses the insulin signalling pathway by hydrolysing PI(3,4,5)P3 to PI(3,4)P2. This reduces glucose uptake

Candidate Homo sapiens genes, from OCR of the figure and alias matching: PTEN, CD2AP, PI3
